Transcriptome analysis in different rice cultivars provides novel insights into desiccation and salinity stress responses
Transcriptome analysis in different rice cultivars provides novel insights into desiccation and salinity stress responses. Rama Shankar, et al. Sci Rep. 2016;6:23719. PMC4814823, F8

Metabolic pathway overview (from Mapman) for the differentially expressed transcripts specific to N22 (a) and Pokkali (b) rice cultivars under desiccation and salinity stresses, respectively, are shown. Red, up-regulated transcripts and blue, down-regulated transcripts.
